# Adhesion G protein-coupled receptors, subfamily E
Organism: Homo sapiens
Source: HGNC, mainclass

Members (5):
1. ADGRE1, ADGRE2, ADGRE3, ADGRE4P, ADGRE5